MNXR164943: [histone H3]-lysine(4) N-methyltransferase

Reaction: a [histone H3]-L-lysine-4 + S-adenosyl-L-methionine = a [histone H3]-N6-methyl-L-lysine-4 + S-adenosyl-L-homocysteine + H(+)
Mass and charge balanced.
Compounds:
- a [histone H3]-L-lysine-4 (MNXM1089746; metacycM:Histone-H3-K4), C6H13N2O*2, charge 1, SMILES [*]N[C@@H](CCCC[NH3+])C([*])=O
- S-adenosyl-L-methionine (MNXM1363767; chebi:59789), C15H23N6O5S, charge 1, SMILES C[S+](CC[C@H]([NH3+])C(=O)[O-])C[C@H]1O[C@@H](N2C=NC3=C2N=CN=C3N)[C@H](O)[C@@H]1O
- a [histone H3]-N6-methyl-L-lysine-4 (MNXM1089747; metacycM:Histone-H3-K4m1), C7H15N2O*2, charge 1, SMILES [*]N[C@@H](CCCC[NH2+]C)C([*])=O
- S-adenosyl-L-homocysteine (MNXM1102167; chebi:57856), C14H20N6O5S, charge 0, SMILES NC1=NC=NC2=C1N=CN2[C@@H]1O[C@H](CSCC[C@H]([NH3+])C(=O)[O-])[C@@H](O)[C@H]1O
- H(+) (MNXM1; mnx:PROTON), H, charge 1, SMILES [H+]
EC numbers: 2.1.1.364 ([histone H3]-lysine(4) N-methyltransferase)

The same reaction in each source database:
- MetaCyc RXN-20598: S-adenosyl-L-methionine + a [histone H3]-L-lysine-4 => S-adenosyl-L-homocysteine + a [histone H3]-N6-methyl-L-lysine-4 + H+
